MNXR144915: Bilirubin beta-diglucuronide glucuronosohydrolase

Reaction: 3 AH2 (MNXM1102421) + bilirubin IXalpha bis-beta-D-glucuronoside (MNXM1104084) + 2 H2O (WATER) = 2 D-glucuronate (MNXM1105765) + D-Urobilinogen (MNXM3249) + 3 A (MNXM35)
Not balanced or not checked.
Compounds:
- AH2 (MNXM1102421; seedM:cpd11610)
- bilirubin IXalpha bis-beta-D-glucuronoside (MNXM1104084; chebi:58471), C45H50N4O18, charge -2, SMILES C=CC1=C(C)/C(=C\C2=C(C)C(CCC(=O)O[C@@H]3O[C@H](C(=O)[O-])[C@@H](O)[C@H](O)[C@H]3O)=C(CC3=C(CCC(=O)O[C@@H]4O[C@H](C(=O)[O-])[C@@H](O)[C@H](O)[C@H]4O)C(C)=C(/C=C4/NC(=O)C(C)=C4C=C)N3)N2)NC1=O
- H2O (WATER; mnx:WATER), H2O, charge 0, SMILES [H]O[H]
- D-glucuronate (MNXM1105765; chebi:58720), C6H9O7, charge -1, SMILES O=C([O-])[C@H]1OC(O)[C@H](O)[C@@H](O)[C@@H]1O
- D-Urobilinogen (MNXM3249; chebi:4260), C33H42N4O6, charge 0, SMILES C=CC1=C(C)C(CC2=C(C)C(CCC(=O)O)=C(CC3=C(CCC(=O)O)C(C)=C(CC4NC(=O)C(C)=C4CC)N3)N2)NC1=O
- A (MNXM35; chebi:13193), H4*, charge 0, SMILES [H][*]([H])([H])[H]
EC numbers: 1.-.-.-; 3.2.1.31 (beta-glucuronidase)

The same reaction in each source database:
- ModelSEED rxn14254 (Bilirubin beta-diglucuronide glucuronosohydrolase; R04979): 2 H2O + Bilirubin-bisglucuronoside + 3 AH2 = 2 Glucuronate + D-Urobilinogen + 3 A
